Pathway: LPS lipid A biosynthesis
Organism: Klebsiella pneumoniae subsp. pneumoniae (strain ATCC 700721 / MGH 78578)

Class: Bacterial outer membrane biogenesis

Member: Bifunctional protein GlmU, gene glmU (KPN78578_40940), UniProt A6TG34, EC 2.7.7.23, 2.3.1.157
  alpha-D-glucosamine 1-phosphate + acetyl-CoA = N-acetyl-alpha-D-glucosamine 1-phosphate + CoA + H(+) [RHEA:13725]
  N-acetyl-alpha-D-glucosamine 1-phosphate + UTP + H(+) = UDP-N-acetyl-alpha-D-glucosamine + diphosphate [RHEA:13509]
  Cofactors: Mg(2+)
  Location: Cytoplasm
  Function: Catalyzes the last two sequential reactions in the de novo biosynthetic pathway for UDP-N-acetylglucosamine (UDP-GlcNAc). The C-terminal domain catalyzes the transfer of acetyl group from acetyl coenzyme A to glucosamine-1-phosphate (GlcN-1-P) to produce N-acetylglucosamine-1-phosphate (GlcNAc-1-P), which is converted into UDP-GlcNAc by the transfer of uridine 5-monophosphate (from uridine 5-triphosphate), a reaction catalyzed by the N-terminal domain.
  Evidence for the pathway: by sequence model
